Connections between metabolism and epigenetics in Cancers
Connections between metabolism and epigenetics in Cancers. Chitra Thakur, et al. Semin Cancer Biol. ;57:52-58. PMC6690786, F1

Network of several major anabolic and catabolic pathways results in energy production as well as generates protein, lipids and nucleotide biosynthesis through glycolysis, oxidative phosphorylation and pentose phosphate pathway. These metabolic pathways exert control over signaling via regulating reactive oxygen species (ROS), acetylation, and methylation. [PPP, pentose phosphate pathway; G6P, glucose-6-phosphate; 3-PG, 3-phosphoglycerate; ATP, adenosine 5´-triphosphate; mTORC1, mTOR complex 1; α-KG, α-ketoglutarate; RTK, receptor tyrosine kinase.]Image is adapted from [].
